An enzyme

Reaction:
- Hydrolyses mismatched double-stranded DNA and polynucleotides, releasing free thymine.

Name of this enzyme: thymine-DNA glycosylase
EC 3.2.2.29
Class: Hydrolases > Glycosylases > Hydrolysing N-glycosyl compounds
Systematic name: thymine-DNA deoxyribohydrolase (thymine-releasing)
Also called: mismatch-specific thymine-DNA glycosylase; mismatch-specific thymine-DNA N-glycosylase; hTDG; hsTDG; TDG; thymine DNA glycosylase; G/T glycosylase; uracil/thymine DNA glycosylase; T:G mismatch-specific thymidine-DNA glycosylase; G:T mismatch-specific thymine DNA-glycosylase

Comment:
- Thymine-DNA glycosylase is part of the DNA-repair machinery. Thymine removal is fastest when it is from a G/T mismatch with a 5'-flanking C/G pair. The glycosylase removes uracil from G/U, C/U, and T/U base pairs faster than it removes thymine from G/T [3].

Orthologs:
- thymine-DNA glycosylase (TDG, K20813): human TDG

History:
- EC 3.2.2.29 created 2009

References:
- Waters TR and Swann PF. Thymine-DNA glycosylase and G to A transition mutations at CpG sites. Mutat Res 462:137-47 (2000) PMID:10767625
- Neddermann P and Jiricny J. The purification of a mismatch-specific thymine-DNA glycosylase from HeLa cells. J Biol Chem 268:21218-24 (1993) PMID:8407958
- Waters TR and Swann PF. Kinetics of the action of thymine DNA glycosylase. J Biol Chem 273:20007-14 (1998) PMID:9685338
